Target: MZF1
Organism: Homo sapiens
Identifier: P28698
Protein name: Myeloid zinc finger 1

Regulation collected from pathway and interaction resources:
- SCAND1 (SCAN domain-containing protein 1) activates MZF1 [HINT, HPRD, Lit-BM-17, SIGNOR; PMID 10777584, 33961781]
- PAK4 (Serine/threonine-protein kinase PAK 4) activates MZF1 [PhosphoSite, SIGNOR; PMID 30622337]
- Signalling regulators without a cited paper, each acts on MZF1: MAPK14, MAPK3 [iPTMnet]
- Signalling regulators without a cited paper, each inhibits MZF1: ZSCAN1 [Wang]
- HIF1A (Hypoxia-inducible factor 1-alpha) regulates transcription of MZF1 [HTRIdb, JASPAR, PAZAR, DoRothEA confidence C; PMID 19828020]
- MYB (Transcriptional activator Myb) induces transcription of MZF1 [TRRUST, DoRothEA confidence D; PMID 7565760]
- MZF1 (Myeloid zinc finger 1) induces transcription of MZF1 [ExTRI, NTNU.Curated; PMID 8845378]
- Phosphorylation at Ser27 by PAK4 [PhosphoSite, SIGNOR; PMID 30622337]
- Binding partners, no direction known: FHL3 [HPRD, InnateDB; PMID 15453830, 16982898]; MZF1 [HINT, HPRD; PMID 16950398, 10777584]; ZNF24 [BioGRID, HINT; PMID 18472161, 33961781]

Intercellular roles and location: intracellular